UBE2I: innate immunity interactions
Curated in InnateDB. Organism: Homo sapiens.

SMAD4 physically associates with UBE2I (physical association). coimmunoprecipitation, epithelial cell, embryonic kidney cell line, PMID 21988832